Mitochondrial ABC transporters

Organism: Homo sapiens
Source: Reactome R-HSA-1369007

Mammalian ABC transporters are usually found on the plasma membrane and on organelles such as the ER and peroxisome but a small number are also located on the mitochondria. Here they are thought to play roles in heme biosynthesis and iron-sulphur cluster synthesis (Burke & Ardehali 2007).
Evidence (PubMed): 17656326

Part of: ABC-family protein mediated transport

Steps (the source gives no order):

1. ABC7, mABC1 and mABC2 mediate heme transport
ATP [mitochondrial matrix] + H2O [mitochondrial matrix] + heme [mitochondrial matrix] => ferroheme [cytosol] + Pi [mitochondrial matrix] + ADP [mitochondrial matrix]
Catalysed by: Heme transporters [mitochondrial inner membrane], ABC-type heme transporter activity (EC 7.6.2.5)
Mitochondrial ABC transporters are thought to play a key role in iron metabolism and heme biosynthesis. All mitochondrial ABC transporters described to date are of the half-transporter type and would probably function as dimers (Ramjeesingh et al. 2003) but their dimerization partners have not yet been identified. ABC7 is the functional human orthologue of yeast Atm1p (Csere et al. 1998), is predicted to dimerize in the same way as Atm1p (Chloupková et al. 2004) and is probably involved in iron homeostasis. Defects in ABCB7 are the cause of X-linked sideroblastic anemia with ataxia (ASAT) [MIM:301310] (Allikmets et al. 1999). Human genes ABCB8 and ABCB10 encode mABC1 and mABC2 respectively (Hogue et al. 1999, Zhang et al 2000 respectively). They would be expected to dimerize, as demonstrated for mABC2 (Graf et al. 2004). Both are believed to have similar functionality to ABC7 although this has not been demonstrated yet.
Where:
  heme = ferroheme b(2-)
  ferroheme = ferroheme b(2-)
  Heme transporters = any of ABC7 dimer, mABC2 dimer, mABC1 dimer
  ABC7 dimer = complex of 2 ABCB7(23-752)
  mABC2 dimer = complex of 2 ABCB10
  mABC1 dimer = complex of 2 ABCB8
Evidence (PubMed): 10196363, 9878413, 10922475, 9883897, 15225610, 12892562, 15215243

2. MTABC3 transports porphyrin into mitochondria
H2O [cytosol] + porphyrin [cytosol] + ATP [cytosol] => ADP [cytosol] + Pi [cytosol] + porphyrin [mitochondrial matrix]
Catalysed by: MTABC3 dimer [mitochondrial outer membrane], ABC-type heme transporter activity (EC 7.6.2.5)
The human gene ABCB6 encodes a mitochondrial half-type ATP-binding cassette (ABC) protein MTABC3 which is uniquely located on the outer mitochondrial membrane and is functional as a homodimer (Krishnamurthy et al. 2006). It plays a crucial role in heme synthesis by mediating porphyrin uptake into mitochondria (Mitsuhashi et al. 2000, Krishnamurthy et al. 2006).
Where:
  MTABC3 dimer = complex of 2 ABCB6
Evidence (PubMed): 10837493, 17006453

Participating genes (4): ABCB10, ABCB6, ABCB7, ABCB8